Regulon: HexR regulon
Organism: Burkholderia phymatum STM815
Source: RegPrecise 3
Regulator type: Transcription factor
Regulation mode: repressor (activator)
Size: 6 genes in 3 operons
Method: comparative genomics reconstruction; positions are relative to the first gene's start codon
Biological process: Central carbohydrate metabolism
Effector: 2-keto-3-deoxy-6-phosphogluconate
Regulator family: RpiR
Regulator locus tag: Bphy_2581
Regulog: HexR - Burkholderia

Regulated operons:
Operon hexR
  Sites: TAGTAGAAAAACTACAC at -207 (score 5.2); ATGTAGTTTTTGTACTT at -74 (score 4.8)
  hexR (Bphy_2581): Central carbohydrate metabolism transcription regulator HexR, RpiR family
Operon zwf-pgl-glk
  Site: TTGTAGTTAAACTACAA at -87 (score 5.7)
  zwf (Bphy_0627): Glucose-6-phosphate 1-dehydrogenase (EC 1.1.1.49)
  pgl (Bphy_0626): 6-phosphogluconolactonase (EC 3.1.1.31), eukaryotic type
  glk (Bphy_0625): Glucokinase (EC 2.7.1.2) / HTH-type transcriptional regulator HexR
Operon edd-eda
  Sites: AAGTACAAAAACTACAT at -242 (score 4.8); GTGTAGTTTTTCTACTA at -109 (score 5.2)
  edd (Bphy_2580): Phosphogluconate dehydratase (EC 4.2.1.12)
  eda (Bphy_2579): 2-dehydro-3-deoxyphosphogluconate aldolase (EC 4.1.2.14)
